Alpha-Tocopherol prevents esophageal squamous cell carcinoma by modulating PPARGamma-Akt signaling pathway at the early stage of carcinogenesis
Alpha-Tocopherol prevents esophageal squamous cell carcinoma by modulating PPARγ-Akt signaling pathway at the early stage of carcinogenesis. Miao Xu, et al. Oncotarget. 2017 Nov 10;8(56):95914-95930. PMC5707070, F8

(1) NMBA induces Akt activation in esophageal epithelium cells, resulting in the acceleration of cell cycle and the inhibition of apoptosis. (2) At the early stage of carcinogenesis, α-Tocopherol effectively increases the expression of PPARγ and PTEN, which attenuated the activation of Akt signaling pathway leading to cell cycle arrest and enhanced cell apoptosis. α-Tocopherol is effective in ESCC prevention during this stage. (3) As the pathologic lesions progressed (late stage), PPARγ and Akt become constitutively activated and insensitive to α-Tocopherol. Supplementation with α-Tocopherol at this stage is not effective for ESCC prevention.

Automatic matches of the figure's words to Homo sapiens gene names (unchecked): BAD, BAX, MDM2, PTEN
Automatic matches of the figure's words to Mus musculus gene names (unchecked): Bad, Bax, Mdm2, Pten
